The Biology of Intestinal Immunoglobulin A Responses
The Biology of Intestinal Immunoglobulin A Responses. Andrea Cerutti, et al. Immunity. ;28(6):740-750. PMC3057455, F1

In mice (left model), DCs lodged in the subepithelial dome of Peyer’s patches capture bacteria or antigen internalized by M cells or by epithelial cells (ECs) via receptor-mediated endocytosis. These DCs migrate to the interfollicular region (IFR) of Peyer’s patches, where they present antigen to CD4+ T cells. Antigen-activated CD4+ T cells elicit IgA class switching by stimulating IgM+IgD+ B cells through CD40L and TGF. A subset of Peyer’s patch DCs, TNF-α+iNOS+ DCs, enhance IgA class switching by upregulating the expression of the TGF-β receptor on B cells through nitric oxide (NO). In the presence of retinoic acid (RA), IgA+ B cells upregulate the expression of CCR9 and α4β7 and thereafter migrate to the lamina propria, where they differentiate into plasma cells that release dimeric IgA antibodies. This T cell-dependent pathway yields high-affinity, monoreactive IgA antibodies that preferentially target pathogens and toxins. IgA class switching can also take place in the lamina propria via a T independent mechanism that involves activation of B-1 cells and possibly other IgM+IgD+ B cell subsets by DCs, including TNF-α+iNOS+ DCs. These DCs release innate IgA class-switch-inducing factors, such as BAFF, APRIL, TGF-β, and NO, as well as IgA secretion-inducing factors, such as IL-6 and RA, after sensing bacteria through TLRs. NO amplifies IgA class switching by enhancing BAFF and APRIL production by DCs. This T cell-independent pathway preferentially yields low-affinity, polyreactive IgA antibodies to commensal bacteria.In humans (right model), CD4+ T cells elicit IgA1 class switching by activating Peyer’s patch IgM+IgD+ B cells through CD40L and TGF-β. The resulting IgA1+ B cells migrate to the lamina propria through a mechanism presumably similar to that utilized by mouse IgA+ B cells. In the lamina propria, IgA1+ B cells sequentially switch to IgA2 in response to APRIL and IL-10 released by TLR-activated ECs. Also, DCs can release these cytokines in response to TSLP produced by ECs. In the lamina propria, additional IgM+IgD+ B cells can undergo direct class switching from IgM to IgA1 or IgA2 in response to BAFF or APRIL and IL-10. In general, IgA2 is more resistant to bacterial proteases than IgA1 and may therefore have a longer half-life in the lumen of the distal intestinal tract.
